AMP biosynthesis via salvage pathway in Yersinia enterocolitica

Class: Purine metabolism

Sub-pathway: AMP from ADP
Step 1 of 1: Adenylate kinase, gene adk, UniProt P43412, EC 2.7.4.3
  AMP + ATP = 2 ADP [RHEA:12973]
  Location: Cytoplasm
  Evidence for the pathway: by sequence model
